MNXR201961: reaction in the MetaNetX namespace

Reaction: a 1,2-diacyl-sn-glycerol (MNXM1108364) + an N-acylsphing-4-enine-(1D-myo-inositol) (MNXM1561197) = an N-acylsphing-4-enine (MNXM1364138) + a 1,2-diacyl-sn-glycero-3-phospho-(1D-myo-inositol) (MNXM1364165)
Not balanced or not checked.
Compounds:
- a 1,2-diacyl-sn-glycerol (MNXM1108364; chebi:17815), C5H6O5*2, charge 0, SMILES [*]C(=O)OC[C@H](CO)OC([*])=O
- an N-acylsphing-4-enine-(1D-myo-inositol) (MNXM1561197; chebi:192974), C25H46NO11P*, charge -1, SMILES [*]C(=O)N[C@@H](COP(=O)([O-])O[C@@H]1[C@H](O)[C@H](O)[C@@H](O)[C@H](O)[C@H]1O)[C@H](O)/C=C/CCCCCCCCCCCCC
- an N-acylsphing-4-enine (MNXM1364138; chebi:52639), C19H36NO3*, charge 0, SMILES [*]C(=O)N[C@@H](CO)[C@H](O)/C=C/CCCCCCCCCCCCC
- a 1,2-diacyl-sn-glycero-3-phospho-(1D-myo-inositol) (MNXM1364165; chebi:57880), C11H16O13P*2, charge -1, SMILES [*]C(=O)OC[C@H](COP(=O)([O-])O[C@@H]1[C@H](O)[C@H](O)[C@@H](O)[C@H](O)[C@H]1O)OC([*])=O

The same reaction in each source database:
- Rhea 73683: a 1,2-diacyl-sn-glycero-3-phospho-(1D-myo-inositol) + an N-acylsphing-4-enine = an N-acylsphing-4-enine-(1D-myo-inositol) + a 1,2-diacyl-sn-glycerol
